Pathway figure: A therapeutic strategy using zinc-phenolic nanocapsules to potentiate immunotherapy in triple-negative breast cancer through the coordinated activation of pyroptosis and the STING pathway
Paper: Leveraging the crosstalk between cGAS-STING and pyroptosis by nanomedicine to enhance antitumor immunity. Yumin Wang, et al. J Nanobiotechnology. 2026;24(NA). PMC13227771, F10

Caption: Schematic of a therapeutic strategy using zinc-phenolic nanocapsules to potentiate immunotherapy in triple-negative breast cancer through the coordinated activation of pyroptosis and the STING pathway.The RMP@Cap nanocapsule induces pyroptosis via the NLRP3-Caspase-1-GSDMD pathway, leading to mitochondrial damage and mtDNA release. Liberated mtDNA activates the cGAS-STING pathway, driving type I interferon production. STING activation further promotes pyroptosis, while pyroptosis-derived mtDNA continuously reinforces STING signaling, establishing a cyclic-cascade amplification loop that synergistically enhances antitumor immunity
